EC 3.1.1.4: phospholipase A2 (BRENDA) (part 3 of 22)
Reaction: phosphatidylcholine + H2O = 1-acylglycerophosphocholine + a carboxylate
Inhibitors (-) in Homo sapiens: ankyrin-iPLA2s (iPLA2-splice variant, contributes to formation of the iPLA2-tetrameric complex but possesses no active site) [Larsson Forsell 1999]; 3,4-dichloroisocoumarin [Rice 1998, Akiba 1998]; Diethyl p-nitrophenyl phosphate [Rice 1998, Akiba 1998]; diisopropyl fluorophosphate [Rice 1998, Akiba 1998]; 3-(3-acetamido-2-benzyl-2-ethylindolyl-5-oxy)propane phosphonic acid (LY311727, IC50 value of 36 nM, group IIa and V sPLA2) [Chen 1998]; dithiothreitol [Lamura 1997]; bromoenol lactone (plasmalogen-specific PLA2, suicide inhibitor, IC50 30nM) [Yang 1996]; DTNB (plasmalogen-specific PLA2) [Yang 1996]; sodium deoxycholate [Yang 1996, Kawauchi 1994]; Triton X-100 (plasmalogen-specific PLA2) [Yang 1996]; Ca2+ [Kawauchi 1994]; Triton X-100 [Kawauchi 1994]; 2-mercaptoethanol [Rehfeldt 1993]; EDTA [Rehfeldt 1993, Franken 1992]; EGTA [Rehfeldt 1993, Takayama 1991]; Tris/maleate buffer [Hoffmann 1992]; 2-tetradecanoylaminohexanol-1-phosphocholine (competitive inhibition, R-enantiomer is a more potent inhibitor) [Franken 1992]; 2-tetradecanoylaminohexanol-1-phosphoethanolamine (competitive inhibition, R-enantiomer is a more potent inhibitor) [Franken 1992]; 2-tetradecanoylaminohexanol-1-phosphoglycol (competitive inhibition, R-enantiomer is a more potent inhibitor) [Franken 1992]; p-bromophenacyl bromide [Franken 1992]; bromoenol lactone (40% inhibition at 0.05 mM) [Winstead 2000]; methyl arachidonyl fluorophosphonate (80% inhibition at 0.001 mM) [Winstead 2000]; methyl arachidonyl fluorophosphonate (50% inhibition at 0.0005 mM) [Stewart 2002]; 1-palmitoyl-2-arachidonoyl-sn-glycero-3-phosphocholine (competitive inhibition of platelet activating factor hydrolysis) [Gora 2006]; EDTA (95% inhibition at 5 mM) [Gora 2006]; LY 329722 (i.e. 3-(3-aminooxalyl-1-benzyl-2-ethyl-6-methyl-1H-indol-4-yl)propionic acid) [Gora 2006]; 1-(4-octylphenoxy)-3-[5-(1H-tetrazol-5-yl)indol-1-yl]propan-2-one (inhibits isozyme cPLA2alpha) [Hess 2007]; 1-[3-(4-octylphenoxy)-2-oxopropyl]indole-5-sulfonamide (inhibits isozyme cPLA2alpha) [Hess 2007]; 1-[5-(morpholine-4-carbonyl)indol-1-yl]-3-(4-octylphenoxy)propan-2-one (inhibits isozyme cPLA2alpha) [Hess 2007]; 3-(1-[3-(4-octylphenoxy)-2-oxopropyl]indol-5-yl)-4,5-dihydro-1,2,4-oxadiazol-5-one (inhibits isozyme cPLA2alpha) [Hess 2007]; 5-(1-[3-(4-octylphenoxy)-2-oxopropyl]indol-5-ylmethylidene)thiazolidine-2,4-dione (inhibits isozyme cPLA2alpha) [Hess 2007]; indole-5-carboxamide (inhibits isozyme cPLA2alpha) [Hess 2007]
Inhibitors (-) in Homo sapiens: indole-5-carboxylic acid (inhibits isozyme cPLA2alpha) [Hess 2007]; no inhibition of isozyme cPLA2alpha by 1-[5-(3-benzyl-1,2,4-oxadiazol-5-yl)indol-1-yl]-3-(4-octylphenoxy)propan-2-one and 1-[5-(3-ethyl-1,2,4-oxadiazol-5-yl)indol-1-yl]-3-(4-octylphenoxy)propan-2-one [Hess 2007]; N,N-dimethyl-1-[3-(4-octylphenoxy)-2-oxopropyl]indole-5-carboxamide (inhibits isozyme cPLA2alpha) [Hess 2007]; N,N-dimethyl-1-[3-(4-octylphenoxy)-2-oxopropyl]indole-5-sulfonamide (inhibits isozyme cPLA2alpha) [Hess 2007]; N-methyl-1-[3-(4-octylphenoxy)-2-oxopropyl]indole-5-carboxamide (inhibits isozyme cPLA2alpha) [Hess 2007]; N-methyl-1-[3-(4-octylphenoxy)-2-oxopropyl]indole-5-sulfonamide (inhibits isozyme cPLA2alpha) [Hess 2007]; 2,2'-biphenyl-3,4'-diylbis(4H-chromen-4-one) (slight inhibition) [Moon 2007]; 2,2'-biphenyl-4,4'-diylbis(4H-chromen-4-one) (slight inhibition) [Moon 2007]; 2,2'-diphenyl-4H,4'H-6,6'-bichromene-4,4'-dione (slight inhibition) [Moon 2007]; 3-[4-(4-oxo-4H-chromen-2-yl)phenyl]-2-phenyl-4H-chromen-4-one (slight inhibition) [Moon 2007]; 6-[3-(4-oxo-4H-chromen-2-yl)phenyl]-2-phenyl-4H-chromen-4-one (slight inhibition) [Moon 2007]; 6-[4-(4-oxo-4H-chromen-2-yl)phenyl]-2-phenyl-4H-chromen-4-one (slight inhibition) [Moon 2007]; amentoflavone (slight inhibition) [Moon 2007]; ochnaflavone (slight inhibition) [Moon 2007]; SB222657 [Davis 2007]; (+-)-3-O-[4-(4,5-dihydro-5-oxo-1,2,4-4H-oxadiazol-3-yl)phenyl]-2-O-tetradecyl-1-O-triphenylmethylglycerol [Touaibia 2007]; 3,3'-[[2-(pentyloxy)propane-1,3-diyl]bis(oxybenzene-4,1-diylethane-2,1-diyl)]bis(1,2,4-oxadiazol-5(4H)-one) [Touaibia 2007]; 3,3'-[[2-(tetradecyloxy)propane-1,3-diyl]bis(oxybenzene-4,1-diylethane-2,1-diyl)]bis(1,2,4-oxadiazol-5(4H)-one) [Touaibia 2007]; 3,3'-[[2-(tetradecyloxy)propane-1,3-diyl]bis(oxybenzene-4,1-diylmethanediyl)]bis(1,2,4-oxadiazol-5(4H)-one) [Touaibia 2007]; 3,3'-[[3-(tetradecyloxy)propane-1,2-diyl]bis(oxybenzene-4,1-diylethane-2,1-diyl)]bis(1,2,4-oxadiazol-5(4H)-one) [Touaibia 2007]; 3,3'-[[3-(tetradecyloxy)propane-1,2-diyl]bis(oxybenzene-4,1-diylmethanediyl)]bis(1,2,4-oxadiazol-5(4H)-one) [Touaibia 2007]; 3-[4-[3-(4-butylphenoxy)-2-(tetradecyloxy)propoxy]benzyl]-1,2,4-oxadiazol-5(4H)-one [Touaibia 2007]; 3-[4-[3-(4-methylphenoxy)-2-(tetradecyloxy)propoxy]benzyl]-1,2,4-oxadiazol-5(4H)-one [Touaibia 2007]; 3-[4-[3-(decyloxy)-2-(tetradecyloxy)propoxy]benzyl]-1,2,4-oxadiazol-5(4H)-one [Touaibia 2007]; 3-[4-[3-(diphenylmethoxy)-2-(tetradecyloxy)propoxy]benzyl]-1,2,4-oxadiazol-5(4H)-one [Touaibia 2007]
Inhibitors (-) in Homo sapiens: 3-[4-[3-(pentyloxy)-2-(tetradecyloxy)propoxy]benzyl]-1,2,4-oxadiazol-5(4H)-one [Touaibia 2007]; 3-[4-[3-ethoxy-2-(tetradecyloxy)propoxy]benzyl]-1,2,4-oxadiazol-5(4H)-one [Touaibia 2007]; Me-Indoxam [Touaibia 2007]; inhibitor synthesis and screening, overview, inhibitory potency of 3-[4-[3-ethoxy-2-(tetradecyloxy)propoxy]benzyl]-1,2,4-oxadiazol-5(4H)-one derivatives with the different isozymes, overview [Touaibia 2007]; SB435495 (specific inhibition of isozyme Lp-PLA2, used for inhibitor screening) [Zhang 2006]; dantrolene [Ho 2009]; methyl arachidonyl fluorophosphonate [Ho 2009]; nifedipine [Ho 2009]; SB-203580 [Ho 2009]; hexadecyl-3-trifluorethylglycero-sn-2-phospho-methanol (i.e. MJ33) [Wu 2009]; SB202190 and PD98059 abolish the enzyme activation by phosphorylation through protein kinase C by specific inhibition of PKC [Wu 2009]; surfactant protein A [Wu 2009]; (R)-4-(7-phenylheptanamido)octanoic acid [Antonopoulou 2008]; (R)-gamma-norleucine (a highly selective inhibitor of isozyme GV sPLA2) [Antonopoulou 2008]; (R)-methyl 6-methyl-4-(2-oxohexadecanamido)heptanoate [Antonopoulou 2008]; (S)-ethyl 6-(2-oxohexadecanamido)decanoate [Antonopoulou 2008]; (S)-methyl 4-(2-oxohexadecanamido)octanoate [Antonopoulou 2008]; (S)-methyl 4-(7-phenylheptanamido)octanoate [Antonopoulou 2008]; (S)-tert-butyl 4-(2-oxohexadecanamido)pentanoate [Antonopoulou 2008]; (S,2E,4E)-6-(2-oxohexadecanamido)deca-2,4-dienoic acid [Antonopoulou 2008]; (S,2E,4E)-ethyl 6-(2-oxohexadecanamido)deca-2,4-dienoate [Antonopoulou 2008]; 2-oxo-N-(4-oxooctyl)hexadecanamide [Antonopoulou 2008]; allyl 4-(2-oxohexadecanamido)butanoate [Antonopoulou 2008]; benzyl 4-(2-oxohexadecanamido)butanoate [Antonopoulou 2008]; ethyl 2-(2-oxohexadecanamido)acetate [Antonopoulou 2008]; ethyl 3-(2-oxohexadecanamido)propanoate [Antonopoulou 2008]; ethyl 4-(2-oxohexadecanamido)benzoate [Antonopoulou 2008]; ethyl 5-(2-oxohexadecanamido)pentanoate [Antonopoulou 2008]; methyl 2-(2-oxo-8-phenyloctanamido)acetate [Antonopoulou 2008]; methyl 2-(2-oxohexadecanamido)acetate [Antonopoulou 2008]; methyl 2-(7-phenylheptanamido)acetate [Antonopoulou 2008]; methyl 3-(2-oxohexadecanamido)propanoate [Antonopoulou 2008]; methyl 5-(2-oxohexadecanamido)pentanoate [Antonopoulou 2008]; relative inhibition rates of isozymes GIVA cPLA2, GVIA iPLA2, GVsPLA2, with 2-oxoamide compounds, structure-activity relationships, overview [Antonopoulou 2008]; N-(4-ethoxybutyl)-2-oxohexadecanamide [Antonopoulou 2008]; tert-butyl 2-(2-oxohexadecanamido)acetate [Antonopoulou 2008]
Inhibitors (-) in Homo sapiens: tert-butyl 3-(2-oxo-8-phenyloctanamido)propanoate [Antonopoulou 2008]; tert-butyl 3-(2-oxohexadecanamido)propanoate [Antonopoulou 2008]; tert-butyl 3-(7-phenylheptanamido)propanoate [Antonopoulou 2008]; tert-butyl 5-(2-oxohexadecanamido)pentanoate [Antonopoulou 2008]; (6Z,9Z,12Z,15Z)-1,1,1-trifluorohenicosa-6,9,12,15-tetraen-2-one (arachidonic acid with the COOH group replaced by COCF3, i.e. AACOCF3) [Fritsche 2008]; 1-(2-dimethylaminoethyl)-5-[3-(4-octylphenoxy)-2-oxopropoxy]indole-2-carboxylic acid [Fritsche 2008]; 1-(4-carboxybenzyl)-5-[3-(4-octylphenoxy)-2-oxopropoxy]indole-2-carboxylic acid [Fritsche 2008]; 1-(carboxymethyl)-5-[3-(4-octylphenoxy)-2-oxopropoxy]indole-2-carboxylic acid [Fritsche 2008]; 1-(carboxypentyl)-5-[3-(4-octylphenoxy)-2-oxopropoxy]indole-2-carboxylic acid [Fritsche 2008]; 1-(carboxypropyl)-5-[3-(4-octylphenoxy)-2-oxopropoxy]indole-2-carboxylic acid [Fritsche 2008]; 1-benzyl-5-[3-(4-octylphenoxy)-2-oxopropoxy]-indole-2-carboxylic acid [Fritsche 2008]; 1-hexyl-5-[3-(4-octylphenoxy)-2-oxopropoxy]indole-2-carboxylic acid [Fritsche 2008]; 1-methyl 5-[3-(4-octylphenoxy)-2-oxopropoxy]-indole-2-carboxylic acid [Fritsche 2008]; 1-[3-(4-octylphenoxy)-2-oxopropyl]-2,3-dihydro-1H-indole-5-carboxylic acid [Fritsche 2008]; 5-[3-(4-octylphenoxy)-2-oxopropoxy]-1-propylindole-2-carboxylic acid [Fritsche 2008]; 5-[3-(4-octylphenoxy)-2-oxopropoxy]indole-2-carboxylic acid [Fritsche 2008]; Calmodulin (GVIA PLA2 is regulated by calmodulin which negatively regulates GVIA PLA2 through direct binding on the residues 694-705 of GVIA-1 PLA2) [Burke 2009a]; 25-O-acetyl-petrosaspongiolide M (an anti-inflammatory marine natural product) [Monti 2009]; structural analysis of PLA2-inhibitor complexes, computational and mass spectrometry analysis, molecular dynamics simulations, overview [Monti 2009]; petrosaspongiolide M (an anti-inflammatory marine natural product, mechanism of sPLA2-IIA inactivation, overview) [Monti 2009]; methyl-arachidonyl fluorophosphonate (an irreversible inhibitor) [Burke 2008]; annexin A2 (phosphorylation of Ser727 disrupts the inhibitory cPLA2alpha-annexin A2-p11 heterotetramer interaction, as annexin A2 complex annexin A2-p11 heterotetramer) [Tian 2008]; annexin A2-p11 heterotetramer (annexin A2-p11 heterotetramer inhibits cPLA2alpha by interacting with Ser727, phosphorylation of Ser727 disrupts the inhibitory cPLA2alpha-annexin A2-p11 heterotetramer interaction as annexin A2 complex annexin A2-p11 heterotetramer. annexin A2-p11 heterotetramer inhibition of cPLA2alpha is independent of Ser505 phosphorylation) [Tian 2008]
Inhibitors (-) in Homo sapiens: p11 overexpression inhibits the Ca2+-induced perinuclear translocation of and amino acid release by cPLA2alpha wild type, S727E, and S727T but not by S727A [Tian 2008]; protein p11 (phosphorylation of Ser727 disrupts the inhibitory cPLA2alpha-annexin A2-p11 heterotetramer interaction as annexin A2 complex annexin A2-p11 heterotetramer) [Tian 2008]; 3-(1-benzyl-2,5-dimethylpyrrol-3-yl)-3-(4-fluorophenyl)-3H-isobenzofuran-1-one (18% inhibition at 0.033 mM) [Hess 2008]; 3-(2,5-dimethyl-1-phenylpyrrol-3-yl)-3-(4-fluorophenyl)-3H-isobenzofuran-1-one (40% inhibition at 0.033 mM) [Hess 2008]; 3-(2,5-dimethylpyrrol-3-yl)-3-(4-fluorophenyl)-3H-isobenzofuran-1-one (35% inhibition at 0.033 mM) [Hess 2008]; 3-(4-fluorophenyl)-3-(1,2,5-trimethylpyrrol-3-yl)-3H-isobenzofuran-1-one (36% inhibition at 0.033 mM) [Hess 2008]; 3-(4-fluorophenyl)-3-[1-(3-hydroxyphenyl)-2,5-dimethylpyrrol-3-yl]-3H-isobenzofuran-1-one (30% inhibition at 0.033 mM) [Hess 2008]; 3-(4-fluorophenyl)-3-[1-(4-hydroxyphenyl)-2,5-dimethylpyrrol-3-yl]-3H-isobenzofuran-1-one (60% inhibition at 0.033 mM) [Hess 2008]; 3-pyrrol-3-yl-3H-isobenzofuran-1-one (synthesis and inhibitory potency of derivatives, overview) [Hess 2008]; 3-[1-(3,4-dihydroxyphenyl)-2,5-dimethylpyrrol-3-yl]-3-(4-fluorophenyl)-3H-isobenzofuran-1-one (20% inhibition at 0.033 mM) [Hess 2008]; 3-[1-(4-aminophenyl)-2,5-dimethylpyrrol-3-yl]-3-(4-fluorophenyl)-3H-isobenzofuran-1-one (55% inhibition at 0.033 mM) [Hess 2008]; 3-[2,5-dimethyl-1-(4-methylaminophenyl)pyrrol-3-yl]-3-(4-fluorophenyl)-3H-isobenzofuran-1-one (36% inhibition at 0.033 mM) [Hess 2008]; 4-(2,4-dioxothiazolidin-5-ylidenemethyl)-N-(4-[1-(4-fluorophenyl)-3-one-1H-isobenzofuran-1-yl]-2,5-dimethyl-1-phenylpyrrol-3-ylmethyl)benzamide [Hess 2008]; 4-(3-[1-(4-fluorophenyl)-3-oxo-1,3-dihydroisobenzofuran-1-yl]-2,5-dimethylpyrrol-1-yl)benzamide (42% inhibition at 0.033 mM) [Hess 2008]; 4-(3-[1-(4-fluorophenyl)-3-oxo-1,3-dihydroisobenzofuran-1-yl]-2,5-dimethylpyrrol-1-yl)benzoic acid (51% inhibition at 0.033 mM) [Hess 2008]; 5-(4-[3-(1-[4-fluorophenyl]-3-oxo-1,3-dihydroisobenzofuran-1-yl)-2,5-dimethyl-pyrrol-1-yl]benzylidene)thiazolidine-2,4-dione (76% inhibition at 0.033 mM) [Hess 2008]; arachidonyltrifluoromethyl ketone [Hess 2008, Ghomashchi 2010]; structure-activity relationship, overview [Hess 2008]; N-(4-[3-(1-(4-fluorophenyl)3-oxo-1,3-dihydroisobenzofuran-1-yl)-2,5-dimethylpyrrol-1-yl]phenyl)acetamide (35% inhibition at 0.033 mM) [Hess 2008]; ([1-[amino(oxo)acetyl]-3-(biphenyl-2-ylmethyl)-2-(2-methylpropyl)indolizin-8-yl]oxy)acetic acid [Oslund 2008]
Inhibitors (-) in Homo sapiens: ([3-[amino(oxo)acetyl]-1-benzyl-2-(2-methylpropyl)-1H-benzo[g]indol-4-yl]oxy)acetic acid [Oslund 2008]; 2-(1-benzyl-2-ethyl-4-methoxy-1H-benzo[g]indol-3-yl)-2-oxoacetamide [Oslund 2008]; 2-(3-(2-amino-2-oxoacetyl)-1-benzyl-2-ethyl-1H-6,7-benzoindol-4-yloxy)acetic acid [Oslund 2008]; 2-([3-[amino(oxo)acetyl]-1-benzyl-2-(2-methylpropyl)-1H-benzo[g]indol-4-yl]oxy)-N-(phenylsulfonyl)acetamide [Oslund 2008]; 2-([3-[amino(oxo)acetyl]-1-benzyl-2-(2-methylpropyl)-1H-indol-4-yl]oxy)-N-(methylsulfonyl)propanamide [Oslund 2008]; 2-([3-[amino(oxo)acetyl]-1-benzyl-2-(2-methylpropyl)-1H-indol-4-yl]oxy)-N-(phenylsulfonyl)acetamide [Oslund 2008]; 2-([3-[amino(oxo)acetyl]-1-benzyl-2-(2-methylpropyl)-1H-indol-4-yl]oxy)-N-(phenylsulfonyl)propanamide [Oslund 2008]; 2-([3-[amino(oxo)acetyl]-1-benzyl-2-(2-methylpropyl)-1H-indol-4-yl]oxy)-N-[(2-chlorophenyl)sulfonyl]propanamide [Oslund 2008]; 2-([3-[amino(oxo)acetyl]-1-benzyl-2-(2-methylpropyl)-1H-indol-4-yl]oxy)-N-[(2-methylphenyl)sulfonyl]propanamide [Oslund 2008]; 2-([3-[amino(oxo)acetyl]-1-benzyl-2-(2-methylpropyl)-1H-indol-4-yl]oxy)-N-[(3-chlorophenyl)sulfonyl]propanamide [Oslund 2008]; 2-([3-[amino(oxo)acetyl]-1-benzyl-2-(2-methylpropyl)-1H-indol-4-yl]oxy)-N-[(4-chlorophenyl)sulfonyl]propanamide [Oslund 2008]; 2-([3-[amino(oxo)acetyl]-1-benzyl-2-(2-methylpropyl)-1H-indol-4-yl]oxy)-N-[(4-methylphenyl)sulfonyl]propanamide [Oslund 2008]; 2-([3-[amino(oxo)acetyl]-1-benzyl-2-(2-methylpropyl)-1H-indol-4-yl]oxy)-N-[(trifluoromethyl)sulfonyl]propanamide [Oslund 2008]; 2-([3-[amino(oxo)acetyl]-1-benzyl-2-(2-methylpropyl)-1H-indol-4-yl]oxy)-N-[[2-(trifluoromethyl)phenyl]sulfonyl]propanamide [Oslund 2008]; 2-([3-[amino(oxo)acetyl]-1-benzyl-2-ethyl-1H-benzo[g]indol-4-yl]oxy)-N-(phenylsulfonyl)acetamide [Oslund 2008]; 2-([3-[amino(oxo)acetyl]-1-benzyl-2-ethyl-1H-indol-4-yl]oxy)-N-(phenylsulfonyl)acetamide [Oslund 2008]; 2-[1-benzyl-2-(2-methylpropyl)-4-(2-oxopropoxy)-1H-indol-3-yl]-2-oxoacetamide [Oslund 2008]; 2-[1-benzyl-4-(2-oxopropoxy)-2-propyl-1H-indol-3-yl]-2-oxoacetamide [Oslund 2008]; 2-[3-(biphenyl-2-ylmethyl)-2-ethyl-8-(2-oxopropoxy)indolizin-1-yl]-2-oxoacetamide [Oslund 2008]; 2-[3-(biphenyl-2-ylmethyl)-2-ethyl-8-methoxyindolizin-1-yl]-2-oxoacetamide [Oslund 2008]; indoxam [Oslund 2008]; LY315920 [Oslund 2008]; substituted indole and 6,7-benzoindole inhibitor binding, molecular modeling, overview [Oslund 2008]; tert-butyl ([3-[amino(oxo)acetyl]-1-benzyl-2-(2-methylpropyl)-1H-indol-4-yl]oxy)acetate [Oslund 2008]
Inhibitors (-) in Homo sapiens: (4S)-4-[(2-oxohexadecanoyl)amino]nonanoic acid [Baskakis 2008]; (5S)-5-[(2-oxohexadecanoyl)amino]decanoic acid [Baskakis 2008]; (6Z,9Z,12Z,15Z)-1,1,1-trifluorohenicosa-6,9,12,15-tetraen-2-one [Baskakis 2008]; 1,1,1,2,2-pentafluoro-5-(4-hexyloxy-phenyl)-pentan-3-one [Baskakis 2008]; 1,1,1,2,2-pentafluoro-7-phenyl-heptan-3-one (a selective inhibitor of GVIA iPLA2) [Baskakis 2008]; 1,1,1,2,2-pentafluoro-8-phenyl-octan-3-one [Baskakis 2008]; 1,1,1,2,2-pentafluoro-9-phenyl-nonan-3-one [Baskakis 2008]; 1,1,1,2,2-pentafluoro-octadecan-3-one [Baskakis 2008]; 1,1,1,3,3-pentafluoro-6-phenyl-hexane-2,2-diol [Baskakis 2008]; 1,1,1,3-tetrafluoro-heptadecan-2-one [Baskakis 2008]; 1,1,1-trifluoro-4-(4-hexyloxy-phenyl)-butan-2-one [Baskakis 2008]; 1,1,1-trifluoro-6-(4-hexyloxy-phenyl)-hexan-2-one [Baskakis 2008]; 1,1,1-trifluoro-6-phenylhexan-2-one [Baskakis 2008]; 1,1,1-trifluoro-7-phenylheptan-2-one [Baskakis 2008]; 1,1,1-trifluoro-8-phenyloctan-2-one [Baskakis 2008]; 1,1,1-trifluoroheptadecan-2-one [Baskakis 2008]; 1-[3-[4-(decyloxy)phenoxy]-2-oxopropyl]-3-(methoxycarbonyl)-1H-indole-5-carboxylic acid [Baskakis 2008]; 4-(4-benzyloxy-phenyl)-1,1,1-trifluoro-butan-2-one [Baskakis 2008]; 4-(4-decyloxy-phenyl)-1,1,1-trifluoro-butan-2-one [Baskakis 2008]; 4-[(2-oxohexadecanoyl)amino]butanoic acid [Baskakis 2008]; 4-[2-[5-chloro-2-(2-[[(3,4-dichlorobenzyl)sulfonyl]amino]ethyl)-1-(diphenylmethyl)-1H-indol-3-yl]ethoxy]benzoic acid [Baskakis 2008]; 4-[3-[5-chloro-2-(2-[[(3,4-dichlorobenzyl)sulfonyl]amino]ethyl)-1-(diphenylmethyl)-1H-indol-3-yl]propyl]benzoic acid [Baskakis 2008]; 4-[4-[2-([2-[bis(4-chlorophenyl)methoxy]ethyl]sulfonyl)ethoxy]phenyl]-1,1,1-trifluorobutan-2-one [Baskakis 2008]; 6-(4-decyloxy-phenyl)-1,1,1-trifluoro-hexan-2-one [Baskakis 2008]; ethyl 4-[(2-oxohexadecanoyl)amino]butanoate [Baskakis 2008]; synthesis of fluoroketone inhibitors and inhibitory effects against isozymes group IVA cytosolic phospholipase A2, , group V secreted phospholipase A2, and group VIA calcium-independent phospholipase A2, overview. Trifluoromethyl ketone analogues of arachidonic and palmitic acids also inhibit GVIA iPLA2 [Baskakis 2008]; N-[[(2S,4R)-1-([2-[(2,4-difluorophenyl)carbonyl]phenyl]carbonyl)-4-(tritylsulfanyl)pyrrolidin-2-yl]methyl]-4-[(Z)-(2,4-dioxo-1,3-thiazolidin-5-ylidene)methyl]benzamide [Baskakis 2008]; koninginin E (KonE, isolated from Trichoderma koningii, inhibits edema-inducing, myotoxic and enzymatic activities of PLA2) [Souza 2008]
Inhibitors (-) in Homo sapiens: koninginin F (KonF, isolated from Trichoderma koningii, inhibits edema-inducing, myotoxic and enzymatic activities of PLA2) [Souza 2008]; no inhibition by koninginin A, KonA, isolated from Trichoderma koningii [Souza 2008]; ONO-RS-082 (reversible PLA2 antagonist, treatment for 45 min causes the intact Golgi ribbon to break up into fragments of disconnected mini-stacks) [Judson 2009]; AZ-1 (cPLA2-alpha inhibitor, causes almost complete suppression of arachidonic acid release induced by various stimuli. Reduces by 70% the generation of platelet activating factor from macrophages) [Giannattasio 2009]; Me-Indoxam (sPLA2 inhibitor, has no effect on arachidonic acid release and platelet activating factor synthesis) [Giannattasio 2009]; N-(cyclopent-1-en-1-yl)pyrrolidine (ccPLA2-alpha inhibitor, causes almost complete suppression of arachidonic acid release induced by various stimuli. Reduces by 70% the generation of platelet activating factor from macrophages) [Giannattasio 2009]; 1-[3-(4-octylphenoxy)-2-oxopropyl]-1H-benzotriazole-5-carboxylic acid (43% metabolic stability in an assay with rat liver microsomes. Thermodynamic solubility is less than 1 microg/ml at pH 7.4) [Bovens 2009]; 1-[3-(4-octylphenoxy)-2-oxopropyl]-1H-benzotriazole-6-carboxylic acid (44% metabolic stability in an assay with rat liver microsomes. Thermodynamic solubility is 2 microg/ml at pH 7.4) [Bovens 2009]; 1-[3-(4-octylphenoxy)-2-oxopropyl]benzimidazole-5-carboxylic acid (49% metabolic stability in an assay with rat liver microsomes, possesses the best thermodynamic solubility (22 microg/ml at pH 7.4)) [Bovens 2009]; 1-[3-(4-octylphenoxy)-2-oxopropyl]benzimidazole-6-carboxylic acid (40% metabolic stability in an assay with rat liver microsomes. Thermodynamic solubility is 7 microg/ml at pH 7.4) [Bovens 2009]; 1-[3-(4-octylphenoxy)-2-oxopropyl]indazole-5-carboxylic acid (reveals the highest cPLA2a inhibitory potency, is 7fold more active than the lead 1-[3-(4-octylphenoxy)-2-oxopropyl]indole-5-carboxylic acid, is the metabolically most stable compound in an assay with rat liver microsomes (64% stability). Thermodynamic solubility is less than 1 microg/ml at pH 7.4) [Bovens 2009]; 1-[3-(4-octylphenoxy)-2-oxopropyl]indazole-6-carboxylic acid (36% metabolic stability in an assay with rat liver microsomes. Thermodynamic solubility is 5 microg/ml at pH 7.4) [Bovens 2009]; 1-[3-(4-octylphenoxy)-2-oxopropyl]indole-5-carboxylic acid (is 7fold less active than 1-[3-(4-octylphenoxy)-2-oxopropyl]indazole-5-carboxylic acid, is the metabolically most stable compound in an assay with rat liver microsomes (65% stability). Thermodynamic solubility is less than 1 microg/ml at pH 7.4) [Bovens 2009]
Inhibitors (-) in Homo sapiens: 1-[3-(4-octylphenoxy)-2-oxopropyl]indole-6-carboxylic acid (39% metabolic stability in an assay with rat liver microsomes. Thermodynamic solubility is less than 1 microg/ml at pH 7.4) [Bovens 2009]; 3-(2-[4-[(4-tetradecylpiperazin-1-yl)carbonyl]phenyl]ethyl)-1,2,4-oxadiazol-5(4H)-one [Boukli 2008]; 3-(3-[4-[(4-tetradecylpiperazin-1-yl)carbonyl]phenyl]propyl)-1,2,4-oxadiazol-5(4H)-one [Boukli 2008]; 3-[4-(4-hexadecylpiperazin-1-yl)benzyl]-1,2,4-oxadiazol-5(4H)-one [Boukli 2008]; 3-[4-(4-octadecylpiperazin-1-yl)benzyl]-1,2,4-oxadiazol-5(4H)-one [Boukli 2008]; 3-[4-(4-tetradecylpiperazin-1-yl)benzyl]-1,2,4-oxadiazol-5(4H)-one [Boukli 2008]; 3-[4-(tetradecyloxy)benzyl]-1,2,4-oxadiazol-5(4H)-one [Boukli 2008]; 3-[4-[(4-docosylpiperazin-1-yl)carbonyl]benzyl]-1,2,4-oxadiazol-5(4H)-one [Boukli 2008]; 3-[4-[(4-hexadecylpiperazin-1-yl)carbonyl]benzyl]-1,2,4-oxadiazol-5(4H)-one [Boukli 2008]; 3-[4-[(4-hexadecylpiperazin-1-yl)carbonyl]phenyl]-1,2,4-oxadiazol-5(4H)-one [Boukli 2008]; 3-[4-[(4-hexadecylpiperazin-1-yl)methyl]benzyl]-1,2,4-oxadiazol-5(4H)-one [Boukli 2008]; 3-[4-[(4-hexadecylpiperazin-1-yl)methyl]phenyl]-1,2,4-oxadiazol-5(4H)-one [Boukli 2008]; 3-[4-[(4-icosylpiperazin-1-yl)carbonyl]benzyl]-1,2,4-oxadiazol-5(4H)-one [Boukli 2008]; 3-[4-[(4-octadecylpiperazin-1-yl)carbonyl]benzyl]-1,2,4-oxadiazol-5(4H)-one [Boukli 2008]; 3-[4-[(4-octadecylpiperazin-1-yl)carbonyl]phenyl]-1,2,4-oxadiazol-5(4H)-one [Boukli 2008]; 3-[4-[(4-octadecylpiperazin-1-yl)methyl]benzyl]-1,2,4-oxadiazol-5(4H)-one [Boukli 2008]; 3-[4-[(4-octadecylpiperazin-1-yl)methyl]phenyl]-1,2,4-oxadiazol-5(4H)-one [Boukli 2008]; 3-[4-[(4-tetradecylpiperazin-1-yl)carbonyl]benzyl]-1,2,4-oxadiazol-5(4H)-one [Boukli 2008]; 3-[4-[(4-tetradecylpiperazin-1-yl)carbonyl]phenyl]-1,2,4-oxadiazol-5(4H)-one [Boukli 2008]; 3-[4-[(4-tetradecylpiperazin-1-yl)methyl]benzyl]-1,2,4-oxadiazol-5(4H)-one [Boukli 2008]; 3-[4-[(4-tetradecylpiperazin-1-yl)methyl]phenyl]-1,2,4-oxadiazol-5(4H)-one [Boukli 2008]; LY311727 [Boukli 2008]; novel potent piperazinic derivatives that show improved anti-PLA2 activity with a high selectivity for human GIIA versus porcine GIB PLA2s compared to the reference compound of LY311727 and that are more active than reference compound II [Boukli 2008]; (2E,4E,6S)-6-[(2-oxohexadecanoyl)amino]deca-2,4-dienoic acid (reduces the cellular release of arachidonic acid by 6%) [Barbayianni 2009]; (2E,4S)-4-[(2-oxohexadecanoyl)amino]oct-2-enoic acid (reduces the cellular release of arachidonic acid by 74%) [Barbayianni 2009]
Inhibitors (-) in Homo sapiens: (4R)-6-methyl-4-[(2-oxohexadecanoyl)amino]heptanoic acid (reduces the cellular release of arachidonic acid by 62%) [Barbayianni 2009]; (4S)-4-[(2-oxododecanoyl)amino]octanoic acid (reduces the cellular release of arachidonic acid by 56%) [Barbayianni 2009]; (4S)-4-[(2-oxohexadecanoyl)amino]octanoic acid (reduces the cellular release of arachidonic acid by 79%) [Barbayianni 2009]; (5S)-5-[(2-oxohexadecanoyl)amino]nonanoic acid (reduces the cellular release of arachidonic acid by 59%) [Barbayianni 2009]; (S)-2-(2-(2-oxohexadecanamido)hexanamido)acetic acid (contains a free carboxyl group, inhibits GIVA cPLA2 without affecting the activity of the other intracellular enzyme GVIA iPLA2) [Barbayianni 2009]; (S)-2-(2-(2-oxohexadecanamido)hexyloxy)acetic acid (selectively inhibits GIVA cPLA2, due to its free carboxyl group. Most potent inhibitor of GIVA cPLA2. Reduces the cellular release of arachidonic acid by 68%) [Barbayianni 2009]; (S)-2-(3-methyl-2-(2-oxohexadecanamido)butanamido)acetic acid (contains a free carboxyl group, inhibits GIVA cPLA2 without affecting the activity of the other intracellular enzyme GVIA iPLA2) [Barbayianni 2009]; (S)-ethyl 2-(2-(2-oxohexadecanamido)hexanamido)acetate (ethyl ester based on Nle-Gly dipeptide, potent inhibition of GVIA iPLA2, inhibits GIVA cPLA2 (73%) and GV sPLA2 (63%)) [Barbayianni 2009]; (S)-ethyl 2-(2-(2-oxohexadecanamido)hexyloxy)acetate (preferentially inhibits GVIA iPLA2, is a potent inhibitor of GVIA iPLA2, inhibits GIVA cPLA2 by 52% and GV sPLA2 by 81%) [Barbayianni 2009]; (S)-methyl 2-(2-(2-oxohexadecanamido)hexanamido)acetate (methyl ester based on dipeptide Nle-Gly, inhibits both GIVA cPLA2 and GVIA iPLA2, showing a small preference for GIVA cPLA2, inhibits GV sPLA2 by 65%) [Barbayianni 2009]; (S)-methyl 2-(3-methyl-2-(2-oxohexadecanamido)butanamido)acetate (methyl ester based on dipeptide Val-Gly, inhibits activity of GIVA cPLA2 by 25%) [Barbayianni 2009]; (S)-tert-butyl 2-(2-(2-oxohexadecanamido)hexanamido)acetate (tert-butyl ester based on Nle-Gly dipeptide, potent inhibition of GVIA iPLA2, inhibits GIVA cPLA2 (72%) and GV sPLA2 (59%)) [Barbayianni 2009]; (S)-tert-butyl 2-(2-(2-oxohexadecanamido)hexyloxy)acetate (preferentially inhibits GVIA iPLA2 (81% inhibition), inhibits GIVA cPLA2 by 44% and GV sPLA2 by 57%) [Barbayianni 2009]; (S)-tert-butyl 2-(3-methyl-2-(2-oxohexadecanamido)butanamido)acetate (tert-butyl ester based on dipeptide Val-Gly, inhibits both GIVA cPLA2 and GVIA iPLA2, showing a small preference for GIVA cPLA2, reduces GV sPLA2 activity by 78%. Reduces the cellular release of arachidonic acid by 30%) [Barbayianni 2009]

References:
[Larsson Forsell 1999] Larsson Forsell, P.K.A.; Kennedy, B.P.; Claesson, H.E. The human calcium-independent phospholipase A2 gene (1999), Eur. J. Biochem., 262, 575-585.
[Rice 1998] Rice, S.Q.J.; Southan, C.; Boyd, H.F.; Terrett, J.A.; MacPhee, C.H.; Moores, K.; Gloger, I.S.; Tew, D.G. Expression, purification and characterization of a human serine-dependent phospholipase A2 with high specificity for oxidized phospholipids and platelet activating factor (1998), Biochem. J., 330, 1309-1315.
[Chen 1998] Chen, D.; Dennis, E.A. Expression and characterization of human group V phospholipase A2 (1998), Biochim. Biophys. Acta, 1394, 57-64.
[Akiba 1998] Akiba, S.; Dodia, C.; Chen, X.; Fisher, A.B. Characterization of acidic Ca2+-independent phospholipase A2 of bovine lung (1998), Comp. Biochem. Physiol. B, 120, 393-404.
[Lamura 1997] Lamura, E.; Hillier, K.; Kinkaid, A.; Wilton, D. Compartmentalisation and characteristics of a Ca2+-dependent phospholipase A2 in human colon mucosa (1997), Biochem. Pharmacol., 53, 1323-1332.
[Yang 1996] Yang, H.C.; Farooqui, A.A.; Horrocks, L.A. Characterization of plasmalogen-selective phospholipase A2 from bovine brain (1996), Adv. Exp. Med. Biol., 416, 309-313.
[Kawauchi 1994] Kawauchi, Y.; Takasaki, J.; Matsuura, Y.; Masuho, Y. Preparation and characterization of human rheumatoid arthritic synovial fluid phospholipase A2 produced by recombinant baculovirus-infected cells (1994), J. Biochem., 116, 82-87.
[Rehfeldt 1993] Rehfeldt, W.; Resch, K.; Goppelt-Struebe, M. Cytosolic phospholipase A2 from human monocytic cells: characterization of substrate specificity and Ca2+-dependent membrane association (1993), Biochem. J., 293, 255-261.
[Hoffmann 1992] Hoffmann, G.E.; Schneider, E.; Brand, K.; Kozumplik, V.; Fateh-Moghadam, S. Characterization of a phospholipase A2 in human serum (1992), Eur. J. Clin. Chem. Clin. Biochem., 30, 111-117.
[Franken 1992] Franken, P.A.; van den Berg, L.; Huang, J.; Gunyuzlu, P.; Lugtigheid, R.B.; Verheij, H.M.; de Haas, G.H. Purification and characterization of a mutant human platelet phospholipase A2 expressed in Escherichia coli (1992), Eur. J. Biochem., 203, 89-98.
[Takayama 1991] Takayama, K.; Kudo, I.; Kim, D.K.; Nagata, K.; Nozawa, Y.; Inoue, K. Purification and characterization of human platelet phospholipase A2 which preferentially hydrolyzes an arachidonoyl residue (1991), FEBS Lett., 282, 326-330.
[Winstead 2000] Winstead, M.V.; Balsinde, J.; Dennis, E.A. Calcium-independent phospholipase A2: structure and function (2000), Biochim. Biophys. Acta, 1488, 28-39.
[Stewart 2002] Stewart, A.; Ghosh, M.; Spencer, D.M.; Leslie, C.C. Enzymatic properties of human cytosolic phospholipase A2g (2002), J. Biol. Chem., 277, 29526-29536.
[Gora 2006] Gora, S.; Lambeau, G.; Bollinger, J.G.; Gelb, M.; Ninio, E.; Karabina, S. The proinflammatory mediator Platelet Activating Factor is an effective substrate for human group X secreted phospholipase A2 (2006), Biochim. Biophys. Acta, 1761, 1093-1099.
[Hess 2007] Hess, M.; Schulze Elfringhoff, A.; Lehr, M. 1-(5-Carboxy- and 5-carbamoylindol-1-yl)propan-2-ones as inhibitors of human cytosolic phospholipase A2alpha: bioisosteric replacement of the carboxylic acid and carboxamide moiety (2007), Bioorg. Med. Chem., 15, 2883-2891.
[Moon 2007] Moon, T.C.; Quan, Z.; Kim, J.; Kim, H.P.; Kudo, I.; Murakami, M.; Park, H.; Chang, H.W. Inhibitory effect of synthetic C-C biflavones on various phospholipase A2s activity (2007), Bioorg. Med. Chem., 15, 7138-7143.
[Davis 2007] Davis, B.; Koster, G.; Douet, L.J.; Scigelova, M.; Woffendin, G.; Ward, J.M.; Smith, A.; Humphres, J.; Burnand, K.G.; Macphee, C.H.; Postle, A.D. Electrospray ionization mass spectrometry identifies substrates and products of lipoprotein-associated phospholipase A2 in oxidized human low density lipoprotein (2007), J. Biol. Chem., 283, 6428-6437.
[Touaibia 2007] Touaibia, M.; Djimde, A.; Cao, F.; Boilard, E.; Bezzine, S.; Lambeau, G.; Redeuilh, C.; Lamouri, A.; Massicot, F.; Chau, F.; Dong, C.Z.; Heymans, F. Inhibition of secreted phospholipase A2. 4-glycerol derivatives of 4,5-dihydro-3-(4-tetradecyloxybenzyl)-1,2,4-4H-oxadiazol-5-one with broad activities (2007), J. Med. Chem., 50, 1618-1626.
[Zhang 2006] Zhang, F.; Wang, Y. Cloning, expression, and purification of lipoprotein-associated phospholipase A2 in Pichia pastoris (2006), Mol. Biotechnol., 33, 29-36.
[Ho 2009] Ho, T.C.; Chen, S.L.; Yang, Y.C.; Lo, T.H.; Hsieh, J.W.; Cheng, H.C.; Tsao, Y.P. Cytosolic phospholipase A2-alpha is an early apoptotic activator in PEDF-induced endothelial cell apoptosis (2009), Am. J. Physiol. Cell Physiol., 296, C273-C284.
[Wu 2009] Wu, Y.; Feinstein, S.I.; Manevich, Y.; Chowdhury, I.; Pak, J.H.; Kazi, A.; Dodia, C.; Speicher, D.W.; Fisher, A.B. Mitrogen-activated protein kinase-mediated phosphorylation of peroxiredoxin 6 regulates its phospholipase A2 activity (2009), Biochem. J., 419, 669-679.
[Antonopoulou 2008] Antonopoulou, G.; Barbayianni, E.; Magrioti, V.; Cotton, N.; Stephens, D.; Constantinou-Kokotou, V.; Dennis, E.A.; Kokotos, G. Structure-activity relationships of natural and non-natural amino acid-based amide and 2-oxoamide inhibitors of human phospholipase A2 enzymes (2008), Bioorg. Med. Chem., 16, 10257-10269.
[Fritsche 2008] Fritsche, A.; Elfringhoff, A.S.; Fabian, J.; Lehr, M. 1-(2-Carboxyindol-5-yloxy)propan-2-ones as inhibitors of human cytosolic phospholipase A2alpha: synthesis, biological activity, metabolic stability, and solubility (2008), Bioorg. Med. Chem., 16, 3489-3500.
[Burke 2009a] Burke, J.E.; Dennis, E.A. Phospholipase A2 biochemistry (2009), Cardiovasc. Drugs Ther., 23, 49-59.
[Monti 2009] Monti, M.C.; Casapullo, A.; Cavasotto, C.N.; Tosco, A.; Dal Piaz, F.; Ziemys, A.; Margarucci, L.; Riccio, R. The binding mode of petrosaspongiolide M to the human group IIA phospholipase A2: exploring the role of covalent and noncovalent interactions in the inhibition process (2009), Chemistry, 15, 1155-1163.
[Burke 2008] Burke, J.E.; Hsu, Y.H.; Deems, R.A.; Li, S.; Woods, V.L.; Dennis, E.A. A phospholipid substrate molecule residing in the membrane surface mediates opening of the lid region in group IVA cytosolic phospholipase A2 (2008), J. Biol. Chem., 283, 31227-31236.
[Tian 2008] Tian, W.; Wijewickrama, G.T.; Kim, J.H.; Das, S.; Tun, M.P.; Gokhale, N.; Jung, J.W.; Kim, K.P.; Cho, W. Mechanism of regulation of group IVA phospholipase A2 activity by Ser727 phosphorylation (2008), J. Biol. Chem., 283, 3960-3971.
[Hess 2008] Hess, M.; Schulze Elfringhoff, A.; Lehr, M. Design and synthesis of 3-pyrrol-3-yl-3H-isobenzofuran-1-ones as inhibitors of human cytosolic phospholipase A2alpha (2008), J. Enzyme Inhib. Med. Chem., 23, 946-957.
[Oslund 2008] Oslund, R.C.; Cermak, N.; Gelb, M.H. Highly specific and broadly potent inhibitors of mammalian secreted phospholipases A2 (2008), J. Med. Chem., 51, 4708-4714.
[Baskakis 2008] Baskakis, C.; Magrioti, V.; Cotton, N.; Stephens, D.; Constantinou-Kokotou, V.; Dennis, E.A.; Kokotos, G. Synthesis of polyfluoro ketones for selective inhibition of human phospholipase A2 enzymes (2008), J. Med. Chem., 51, 8027-8037.
[Souza 2008] Souza, A.D.; Rodrigues-Filho, E.; Souza, A.Q.; Pereira, J.O.; Calgarotto, A.K.; Maso, V.; Marangoni, S.; Da Silva, S.L. Koninginins, phospholipase A2 inhibitors from endophytic fungus Trichoderma koningii (2008), Toxicon, 51, 240-250.
[Judson 2009] Judson, B.L.; Brown, W.J. Assembly of an intact Golgi complex requires phospholipase A2 (PLA2) activity, membrane tubules, and dynein-mediated microtubule transport (2009), Biochem. Biophys. Res. Commun., 389, 473-477.
[Giannattasio 2009] Giannattasio, G.; Lai, Y.; Granata, F.; Mounier, C.M.; Nallan, L.; Oslund, R.; Leslie, C.C.; Marone, G.; Lambeau, G.; Gelb, M.H.; Triggiani, M. Expression of phospholipases A2 in primary human lung macrophages: role of cytosolic phospholipase A2-alpha in arachidonic acid release and platelet activating factor synthesis (2009), Biochim. Biophys. Acta, 1791, 92-102.
[Bovens 2009] Bovens, S.; Kaptur, M.; Elfringhoff, A.S.; Lehr, M. 1-(5-Carboxyindol-1-yl)propan-2-ones as inhibitors of human cytosolic phospholipase A2alpha: synthesis and properties of bioisosteric benzimidazole, benzotriazole and indazole analogues (2009), Bioorg. Med. Chem. Lett., 19, 2107-2111.
[Boukli 2008] Boukli, L.; Touaibia, M.; Meddad-Belhabich, N.; Djimde, A.; Park, C.; Kim, J.; Yoon, J.; Lamouri, A.; Heymans, F. Design of new potent and selective secretory phospholipase A2 inhibitors. Part 5: Synthesis and biological activity of 1-alkyl-4-[4,5-dihydro-1,2,4-[4H]-oxadiazol-5-one-3-ylmethylbenz-4'-yl(oyl)] piperazines (2008), Bioorg. Med. Chem., 16, 1242-1253.
[Barbayianni 2009] Barbayianni, E.; Stephens, D.; Grkovich, A.; Magrioti, V.; Hsu, Y.H.; Dolatzas, P.; Kalogiannidis, D.; Dennis, E.A.; Kokotos, G. 2-Oxoamide inhibitors of phospholipase A2 activity and cellular arachidonate release based on dipeptides and pseudodipeptides (2009), Bioorg. Med. Chem., 17, 4833-4843.
[Ghomashchi 2010] Ghomashchi, F.; Naika, G.S.; Bollinger, J.G.; Aloulou, A.; Lehr, M.; Leslie, C.C.; Gelb, M.H. Interfacial kinetic and binding properties of mammalian group IVB phospholipase A2 (cPLA2beta) and comparison with the other cPLA2 isoforms (2010), J. Biol. Chem., 285, 36100-36111.